# LTE4 (made or released through Dpep2)
Organism: Mus musculus

Receptors in cell-cell communication lists:
Cysltr1 (Cysteinyl leukotriene receptor 1): listed by CellChatDB v2; CysLTs signalling; non-protein signaling; PMID 33753496
Cysltr2 (Cysteinyl leukotriene receptor 2): listed by CellChatDB v2; CysLTs signalling; non-protein signaling; PMID 33753496